EC 2.7.1.85: beta-glucoside kinase (BRENDA)
Synonyms: beta-glucoside (cellobiose):phosphotransferase, beta-glucoside kinase, BglK, kinase, beta-D-glucoside (phosphorylating)

Protein:
- Klebsiella aerogenes [Palmer 1972, Anderson 1975]
- ATCC 23357; Klebsiella pneumoniae [Thompson 2002]
- CLIP 11262; Listeria innocua, Listeria innocua CLIP 11262 [Thompson 2002]
- EGD-e; Listeria monocytogenes [Thompson 2002]

Natural substrates and products:
- ATP + cellobiose -> ADP + 6-phospho-beta-D-glucosyl-(1,4)-D-glucose (first reaction in metabolism of cellobiose, inducible enzyme); Klebsiella aerogenes [Palmer 1972]
- ATP + cellobiose -> ADP + 6-phospho-beta-D-glucosyl-(1,4)-D-glucose (inducible enzyme that functions in metabolism of cellobiose and gentiobiose); Klebsiella aerogenes [Anderson 1975]
- ATP + gentiobiose -> ADP + 6-phospho-beta-D-glucosyl-(1,6)-D-glucose (inducible enzyme that functions in metabolism of cellobiose and gentiobiose); Klebsiella aerogenes [Anderson 1975]

Substrates and products:
- not: ADP, acetyl phosphate, alpha-glycerophosphate, D-fructose, 1,6-diphosphate, phosphoramidate, choline phosphate, creatine phosphate, 3-phosphoglycerate, phenylphosphate, phosphoenolpyruvate; Klebsiella aerogenes [Palmer 1972]
- ATP + amygdalin -> ADP + amygdalin 6-phosphate; Klebsiella aerogenes, Klebsiella pneumoniae [Anderson 1975, Thompson 2002]
- ATP + amygdalin -> ADP + amygdalin 6-phosphate (21% of the activity with cellobiose); Klebsiella aerogenes [Palmer 1972]
- ATP + arbutin -> ADP + arbutin 6-phosphate; Klebsiella aerogenes, Klebsiella pneumoniae [Anderson 1975, Thompson 2002]
- ATP + arbutin -> ADP + arbutin 6-phosphate (36% of the activity with cellobiose); Klebsiella aerogenes [Palmer 1972]
- ATP + cellobiitol -> ?; Klebsiella aerogenes, Klebsiella pneumoniae [Anderson 1975, Thompson 2002]
- ATP + cellobiitol -> ? (25% of the activity with cellobiose); Klebsiella aerogenes [Palmer 1972]
- ATP + cellobiose -> ADP + 6-phospho-beta-D-glucosyl-(1,4)-D-glucose; Klebsiella aerogenes, Klebsiella pneumoniae, Listeria monocytogenes, Listeria innocua, Listeria innocua CLIP 11262 [Palmer 1972, Anderson 1975, Thompson 2002]
- ATP + cellotetraose -> ADP + 6-phospho-beta-glucosyl-(1,4)-beta-D-glucosyl-(1,4)-beta-D-glucosyl-(1,4)-D-glucose; Klebsiella aerogenes [Anderson 1975]
- ATP + cellotetraose -> ADP + 6-phospho-beta-glucosyl-(1,4)-beta-D-glucosyl-(1,4)-beta-D-glucosyl-(1,4)-D-glucose (33% of the activity with cellobiose); Klebsiella aerogenes [Palmer 1972]
- ATP + cellotriose -> ADP + 6-phospho-beta-D-glucosyl-(1,4)-beta-D-glucosyl-(1,4)-D-glucose (47% of the activity with cellobiose); Klebsiella aerogenes [Palmer 1972]
- ATP + D-glucose -> ADP + D-glucose 6-phosphate; Klebsiella pneumoniae [Thompson 2002]
- ATP + gentiobiose -> ADP + 6-phospho-beta-D-glucosyl-(1,6)-D-glucose; Klebsiella aerogenes, Klebsiella pneumoniae [Anderson 1975, Thompson 2002]
- ATP + gentiobiose -> ADP + 6-phospho-beta-D-glucosyl-(1,6)-D-glucose (70% of the activity with cellobiose); Klebsiella aerogenes [Palmer 1972]
- ATP + isopropyl beta-D-thioglucopyranoside -> ?; Klebsiella pneumoniae [Thompson 2002]
- ATP + isopropyl beta-D-thioglucopyranoside -> ADP + isopropyl beta-D-thioglucopyranoside 6-phosphate; Klebsiella pneumoniae [Thompson 2002]
- ATP + laminaribiose -> ADP + 6-phospho-beta-D-glucopyranosyl-(1,3)-D-glucose; Klebsiella pneumoniae [Thompson 2002]
- ATP + methyl beta-D-glucoside -> ADP + methyl beta-D-glucoside 6-phosphate; Klebsiella aerogenes, Klebsiella pneumoniae [Anderson 1975, Thompson 2002]
- ATP + methyl beta-D-glucoside -> ADP + methyl beta-D-glucoside 6-phosphate (as active as cellobiose); Klebsiella aerogenes [Palmer 1972]
- ATP + n-octyl-beta-D-glucopyranoside -> ADP + n-octyl-beta-D-glucopyranoside 6-phosphate; Klebsiella pneumoniae [Thompson 2002]
- ATP + phenyl beta-D-glucoside -> ADP + phenyl beta-D-glucoside 6-phosphate; Klebsiella aerogenes, Klebsiella pneumoniae [Anderson 1975, Thompson 2002]
- ATP + phenyl beta-D-glucoside -> ADP + phenyl beta-D-glucoside 6-phosphate (70% of the activity with cellobiose); Klebsiella aerogenes [Palmer 1972]
- ATP + salicin -> ADP + salicin 6-phosphate; Klebsiella aerogenes, Klebsiella pneumoniae [Anderson 1975, Thompson 2002]
- ATP + salicin -> ADP + salicin 6-phosphate (87% of the activity with cellobiose); Klebsiella aerogenes [Palmer 1972]
- ATP + sophorose -> ADP + 6-phospho-beta-D-glucopyranosyl-(1,2)-D-glucose; Klebsiella aerogenes, Klebsiella pneumoniae [Anderson 1975, Thompson 2002]
- ATP + sophorose -> ADP + 6-phospho-beta-D-glucopyranosyl-(1,2)-D-glucose (19% of the activity with cellobiose); Klebsiella aerogenes [Palmer 1972]
- ATP + thiocellobiose -> ?; Klebsiella pneumoniae [Thompson 2002]
- CTP + cellobiose -> CDP + 6-phospho-beta-D-glucosyl-(1,4)-D-glucose (12% of the activity with ATP); Klebsiella aerogenes [Palmer 1972]
- GTP + cellobiose -> GDP + 6-phospho-beta-D-glucosyl-(1,4)-D-glucose (15% of the activity with ATP); Klebsiella aerogenes [Palmer 1972]
- ITP + cellobiose -> IDP + 6-phospho-beta-D-glucosyl-(1,4)-D-glucose (7% of the activity with ATP); Klebsiella aerogenes [Palmer 1972]
- UTP + cellobiose -> UDP + 6-phospho-beta-D-glucosyl-(1,4)-D-glucose (3% of the activity with ATP); Klebsiella aerogenes [Palmer 1972]

Inhibitors (-):
- NEM (considerable protection); Klebsiella pneumoniae [Thompson 2002]

KM:
- 0.11 mM for n-octyl beta-D-glucopyranoside (pH 7.5); Klebsiella pneumoniae [Thompson 2002]
- 0.18 mM for Salicin (pH 7.5); Klebsiella pneumoniae [Thompson 2002]
- 0.21 mM for arbutin (pH 7.5); Klebsiella pneumoniae [Thompson 2002]
- 0.24 mM for ATP (pH 7.5); Klebsiella pneumoniae [Thompson 2002]
- 0.47 mM for amygdalin (pH 7.5); Klebsiella pneumoniae [Thompson 2002]
- 0.47 mM for cellobiose (pH 7.5); Klebsiella pneumoniae [Thompson 2002]
- 0.56 mM for gentiobiose (pH 7.5); Klebsiella pneumoniae [Thompson 2002]
- 0.6 mM for arbutin (pH 7.5); Klebsiella aerogenes [Palmer 1972]
- 0.63 mM for laminaribiose (pH 7.5); Klebsiella pneumoniae [Thompson 2002]
- 0.65 mM for phenyl beta-D-glucopyranoside (pH 7.5); Klebsiella pneumoniae [Thompson 2002]
- 1 mM for cellobiose (pH 7.5); Klebsiella aerogenes [Palmer 1972]
- 1.5 mM for gentiobiose (pH 7.5); Klebsiella aerogenes [Palmer 1972]
- 1.56 mM for cellobiitol (pH 7.5); Klebsiella pneumoniae [Thompson 2002]
- 1.7 mM for ATP (pH 7.5); Klebsiella aerogenes [Palmer 1972]
- 10.54 mM for thiocellobiose (pH 7.5); Klebsiella pneumoniae [Thompson 2002]
- 13.1 mM for methyl beta-D-glucoside (pH 7.5); Klebsiella aerogenes [Palmer 1972]
- 2.03 mM for isopropyl beta-D-thioglucopyranoside (pH 7.5); Klebsiella pneumoniae [Thompson 2002]
- 2.23 mM for methyl beta-D-glucopyranoside (pH 7.5); Klebsiella pneumoniae [Thompson 2002]
- 2.5 mM for phenyl beta-D-glucoside (pH 7.5); Klebsiella aerogenes [Palmer 1972]
- 2.5 mM for Salicin (pH 7.5); Klebsiella aerogenes [Palmer 1972]
- 3.1 mM for amygdalin (pH 7.5); Klebsiella aerogenes [Palmer 1972]
- 3.1 mM for sophorose (pH 7.5); Klebsiella aerogenes [Palmer 1972]
- 3.15 mM for sophorose (pH 7.5); Klebsiella pneumoniae [Thompson 2002]
- 4 mM for cellobiitol (pH 7.5); Klebsiella aerogenes [Palmer 1972]
- 40.29 mM for D-glucose (pH 7.5); Klebsiella pneumoniae [Thompson 2002]
- 6.3 mM for cellotetraose (pH 7.5); Klebsiella aerogenes [Palmer 1972]
- 6.7 mM for cellotriose (pH 7.5); Klebsiella aerogenes [Palmer 1972]

Specific activity:
- 24 µmol/min/mg; Klebsiella pneumoniae [Thompson 2002]
- 45 µmol/min/mg; Klebsiella aerogenes [Palmer 1972]
- 7.6 µmol/min/mg; Klebsiella aerogenes [Anderson 1975]

Variants:
- D103G (catalytically inactive protein); Klebsiella pneumoniae [Thompson 2002]
- D7G (catalytically inactive protein); Klebsiella pneumoniae [Thompson 2002]
- G131A (catalytically inactive protein); Klebsiella pneumoniae [Thompson 2002]
- G133A (catalytically inactive protein); Klebsiella pneumoniae [Thompson 2002]
- G9A (catalytically inactive protein); Klebsiella pneumoniae [Thompson 2002]

Subunits:
- x * 32000, SDS-PAGE; Listeria monocytogenes, Listeria innocua [Thompson 2002]
- tetramer (4 * 32697, calculation from nucleotide sequence); Klebsiella pneumoniae [Thompson 2002]
- tetramer (4 * 33000, non-covalently linked subunits, SDS-PAGE); Klebsiella pneumoniae [Thompson 2002]

Molecular weight:
- 150000 Da (sucrose density gradient centrifugation); Klebsiella aerogenes [Palmer 1972, Anderson 1975]
- 32000 Da (x * 32000, SDS-PAGE); Listeria monocytogenes, Listeria innocua [Thompson 2002]
- 32697 Da (4 * 32697, calculation from nucleotide sequence); Klebsiella pneumoniae [Thompson 2002]
- 33000 Da (4 * 33000, non-covalently linked subunits, SDS-PAGE); Klebsiella pneumoniae [Thompson 2002]

pH optimum:
- 7.2 (glycylglycine buffer); Klebsiella aerogenes [Anderson 1975]
- 7.3 (MES buffer); Klebsiella aerogenes [Palmer 1972]

pH range:
- 6.2-8.2 (pH 6.2: about 60% of maximal activity in Mes buffer, pH 8.2: reaction in PIPES buffer, about 70% of maximal activity in MES buffer); Klebsiella aerogenes [Palmer 1972]

Thermal stability:
- 45 °C (half-life: 10 min); Klebsiella aerogenes [Palmer 1972]

Storage:
- 4°C, 35% loss of activity after 2 months; Klebsiella aerogenes [Palmer 1972, Anderson 1975]
- frozen, 50% loss of activity after 2 weeks; Klebsiella aerogenes [Palmer 1972]

Cloning:
- cloning and high expression of His6BglK in Escherichia coli TOP10; Klebsiella pneumoniae [Thompson 2002]

Purification:
- recombinant enzyme; Klebsiella pneumoniae [Thompson 2002]

References:
[Palmer 1972] Palmer, R.E.; Anderson, R.L. Cellobiose metabolism in Aerobacter aerogenes. II. Phosphorylation of cellobiose with adenosine 5-triphosphate by alpha-glucoside kinase (1972), J. Biol. Chem., 247, 3415-3419.
[Anderson 1975] Anderson, R.L.; Palmer, R.E. Cellobiose metabolism in Aerobacter aerogenes (1975), Methods Enzymol., 42 C, 3-6.
[Thompson 2002] Thompson, J.; Lichtenthaler, F.W.; Peters, S.; Pikis, A. beta-Glucoside kinase (BglK) from Klebsiella pneumoniae. Purification, properties, and preparative synthesis of 6-phospho-beta-D-glucosides (2002), J. Biol. Chem., 277, 34310-34321.